MNXR149982: beta-cryptoxanthin,donor:oxygen oxidoreductase (3'-hydroxyechinenone-forming)

Reaction: 2 Reduced acceptor + beta-cryptoxanthin + 2 O2 = 3'-hydroxyechinenone + 2 Acceptor + 3 H2O
Not balanced or not checked.
EC numbers: 1.14.99.63 (beta-carotene 4-ketolase)

The same reaction in each source database:
- KEGG R07564 (beta-cryptoxanthin,donor:oxygen oxidoreductase (3'-hydroxyechinenone-forming)): beta-Cryptoxanthin + 2 Reduced acceptor + 2 Oxygen <=> 3'-Hydroxyechinenone + 2 Acceptor + 3 H2O
